Aromatic Acid Breakdown in Shigella flexneri 2a str. 2457T
Subsystem of iS_1188, a genome-scale metabolic model of Shigella flexneri 2a str. 2457T. It holds 3 reactions and 6 genes.

1. OPET decarboxylase (OPETDC)
   5-Carboxy-2-oxohept-3-enedioate → 2-Hydroxyhepta-2-4-dienedioate + CO2  (cytosol)
   Genes: hpaG [S4654]

2. HPA permease (3HOXPACt2pp)
   3 Hydroxyphenylacetic acid [periplasm] + H+ [periplasm] → 3 Hydroxyphenylacetic acid [cytosol] + H+ [cytosol]
   Genes: hpaX [S4648]

3. Phenylacetic acid transport via outer membrane porin (PACt1)
   Phenylacetic acid [extracellular space] ⇌ Phenylacetic acid [periplasm]
   Genes: phoE [S0310] or ompF [S0990] or ompN or ompC [S2429]